Regulon: LexA regulon
Species: Arthrobacter sp. FB24
Database: RegPrecise 3
Biological process: SOS response
Effector: DNA damage
Regulator family: LexA
Regulator locus tag: Arth_1468
Regulog: LexA - Micrococcineae
Regulator type: Transcription factor
Regulation mode: repressor
Size: 10 genes in 5 operons
Method: comparative genomics reconstruction; positions are relative to the first gene's start codon

Regulated operons:
- splB. Site: TCGAACATACCTTCGA at -25 (score 5.5). Genes: splB (Arth_1485): DNA repair photolyase.
- lexA. Sites: TAGAACACATATTCGA at -107 (score 5.5); TAGAACAAATGTTTGA at -40 (score 5). Genes: lexA (Arth_1468): SOS-response repressor and protease LexA (EC 3.4.21.88).
- uvrA-PF00702-PF01553-uvrC. Site: TCGAAGAAGTTTTCGA at -29 (score 5.1). Genes: uvrA (Arth_2079): Excinuclease ABC, subunit A; PF00702 (Arth_2080): Putative phosphatase, HAD family; PF01553 (Arth_2081): Putative acyltransferase; uvrC (Arth_2082): Excinuclease ABC, subunit C.
- recA-recX. Site: TCGAATATCTGTTCGG at -158 (score 5.4). Genes: recA (Arth_1460): Recombinase A; recX (Arth_1461): Regulatory protein RecX.
- Achl_2045-dnaE. Site: TCGAAGATATATTCGA at -108 (score 5.6). Genes: Achl_2045 (Arth_2319): Conserved hypothetical protein; dnaE (Arth_2318): DNA polymerase III alpha subunit (EC 2.7.7.7).
